Reaction: 6-hydroxy-2-[hydroxy-(4-hydroxyphenyl)methyl]-1-benzofuran-3-one = hispidol + H2O
Mass and charge balanced.

The same reaction in each source database:
- MetaCyc: 6-hydroxy-2-[hydroxy-(4-hydroxyphenyl)methyl]-1-benzofuran-3-one => hispidol + H2O
- ModelSEED: phenoxy radical VIII = H2O + Hispidol

Names: RXN-11087.c

Source identifiers: MetaCyc RXN-11087, ModelSEED rxn21391
MetaNetX MNXR116695
